Pathway figure: MicroRNA 10b promotes abnormal expression of the proto-oncogene c-Jun in metastatic breast cancer cells
Paper: MicroRNA 10b promotes abnormal expression of the proto-oncogene c-Jun in metastatic breast cancer cells. Revital Knirsh, et al. Oncotarget. 2016 Sep 13;7(37):59932-59944. PMC5312359, F7
Candidate Homo sapiens genes, from OCR of the figure and alias matching: CDH1, NF1, HOXD10, RHOC

Caption: Loss of E-cadherin, which occurs during cancer progression, leads to an increase in miR-10b expression. miR-10b binds to a target sequence in the 3′UTRs of NF1 and HOXD10 and represses their expression. The decrease in HOXD10 causes an increase in the expression of RhoC, which activates ROCK, while the decrease in NF1 expression alleviates the inhibition of ROCK pathway. ROCK activation leads to changes in cytoskeleton organization which activates the translation of c-Jun and thereby promotes tumor cell invasion and metastasis.
